phosphoribosylformylglycinamidine cyclo-ligase
EC 6.3.3.1
Class: Ligases > Forming carbon-nitrogen bonds > Cyclo-ligases
Systematic name: 2-(formamido)-N1-(5-phosphoribosyl)acetamidine cyclo-ligase (ADP-forming)
Also called: phosphoribosylaminoimidazole synthetase; AIR synthetase; 5'-aminoimidazole ribonucleotide synthetase; 2-(formamido)-1-N-(5-phosphoribosyl)acetamidine cyclo-ligase (ADP-forming)

## Reaction
- ATP + 2-(formamido)-N1-(5-phospho-D-ribosyl)acetamidine = ADP + phosphate + 5-amino-1-(5-phospho-D-ribosyl)imidazole

## Reactions in KEGG
- ATP + 2-(Formamido)-N1-(5'-phosphoribosyl)acetamidine <=> ADP + Orthophosphate + Aminoimidazole ribotide (R04208)

## Substrates
- ATP; 2-(formamido)-N1-(5-phospho-D-ribosyl)acetamidine

## Products
- ADP; phosphate; 5-amino-1-(5-phospho-D-ribosyl)imidazole

## Pathways
- Purine metabolism (map00230)
- Metabolic pathways (map01100)
- Biosynthesis of secondary metabolites (map01110)

## Orthologs
- phosphoribosylformylglycinamidine cyclo-ligase (purM, K01933): Arabidopsis PUR5; E. coli purM
- phosphoribosylamine--glycine ligase / phosphoribosylglycinamide formyltransferase / phosphoribosylformylglycinamidine cyclo-ligase (GART, K11787): human GART
- phosphoribosylamine--glycine ligase / phosphoribosylformylglycinamidine cyclo-ligase (ADE5, K11788): budding yeast ADE57

## History
- EC 6.3.3.1 created 1961, modified 2000

## References
- LEVENBERG B and BUCHANAN JM. Biosynthesis of the purines.  XII.  Structure, enzymatic synthesis, and metabolism of 5-amino-imidazole ribotide. J Biol Chem 224:1005-18 (1957) PMID:13405929
- LEVENBERG B and BUCHANAN JM. Biosynthesis of the purines.  XIII.  Structure, enzymatic synthesis, and metabolism of (alpha-N-formyl)-glycinamidine ribotide. J Biol Chem 224:1019-27 (1957) PMID:13405930
